DTE (cpd00701) in ModelSEED biochemistry

formula C4H10O2S2, charge 0, mass 154.0; SMILES O[C@H](CS)[C@@H](O)CS; InChIKey VHJLVAABSRFDPM-ZXZARUISSA-N

Synonyms: (2R*,3S*)-1,4-dimercapto-2,3-butanediol; (2R,3S)-1,4-dimercaptobutane-2,3-diol; (2R,3S)-1,4-disulfanylbutane-2,3-diol; 1,4-dithioerythritol; Dithioerythritol; dithioerythritol; erythro-1, 4-dimercapto-2,3-butanediol; erythro-1,4-Dimercapto-2,3-butanediol

KEGG C00950; MetaCyc DITHIOERYTHRITOL; ChEBI 17456

Consumed in:
- H2S2O3 + DTE <=> Sulfite + H2S + Dithioerythritol disulfide (rxn06309, EC 2.8.1.5)
- H2S2O3 + DTE => H+ + Sulfite + H2S + Oxidized dithioerythritol (rxn11645, EC 2.8.1.5)